Kinetic measurements of one enzymatic reaction
Rhodococcus erythropolis: NDMA-dependent alcohol dehydrogenase (EC 1.1.99.36), P81747. Source: Nicotinoprotein (NADH-containing) alcohol dehydrogenase from Rhodococcus erythropolis DSM 1069: an efficient catalyst for coenzyme-independent oxidation of a broad spectrum of alcohols and the interconversion of alcohols and aldehydes (PMID 10784035).
  forward direction; rate law Allosteric feedback inhibition; pH 7, 20 °C; concentration(Heptan-2-ol) 1e-06 to 0.2 M, Vmax 1.833e-05 mol s^-1 g^-1, Ki(Heptan-2-ol) 0.0049 M, Km(Heptan-2-ol) 7e-05 M, concentration(N,N-Dimethyl-4-nitrosoaniline) 2.8e-05 M, Vmax/Km(Heptan-2-ol) 250 s^-1 g^-1

Reaction: Heptan-2-ol + N,N-Dimethyl-4-nitrosoaniline <-> Heptan-2-one + 4-(Hydroxylamino)-N,N-dimethylaniline (SABIO-RK)